CDB 4022
Rattus norvegicus, Comparative Toxicogenomics Database, MeSH C435918

CDB 4022 results in increased expression of protein:
- Cdh2, Ctnnb1, Fas, Faslg, Itgb1 (PMID 18174280)

CDB 4022 results in increased expression of mRNA:
- Fas, Kitlg (PMID 18174280)

CDB 4022 results in decreased expression of mRNA:
- Inhbb, Kitlg (PMID 18174280)

CDB 4022 results in increased phosphorylation of protein:
- Mapk1, Mapk3 (PMID 18174280)

CDB 4022 results in decreased expression of protein:
- Inhbb (PMID 18174280)

Effects on cell and tissue processes:
- CDB 4022 results in increased positive regulation of follicle-stimulating hormone secretion, in Blood, Serum (PMID 18174280)
